Glycogen biosynthesis in Koribacter versatilis (strain Ellin345)

Class: Glycan biosynthesis

Member: Glycogen synthase, gene glgA (Acid345_3349), UniProt Q1ILA0, EC 2.4.1.21
  [(1->4)-alpha-D-glucosyl](n) + ADP-alpha-D-glucose = [(1->4)-alpha-D-glucosyl](n+1) + ADP + H(+) [RHEA:18189]
  Function: Synthesizes alpha-1,4-glucan chains using ADP-glucose.
  Evidence for the pathway: by sequence model
Member: Glucose-1-phosphate adenylyltransferase, gene glgC (Acid345_1020), UniProt Q1ISX7, EC 2.7.7.27
  alpha-D-glucose 1-phosphate + ATP + H(+) = ADP-alpha-D-glucose + diphosphate [RHEA:12120]
  Evidence for the pathway: by sequence model
